GTP (cpd00038) in ModelSEED biochemistry

formula C10H12N5O14P3, charge -4, mass 520.0; SMILES Nc1nc2c(ncn2[C@@H]2O[C@H](COP(=O)([O-])OP(=O)([O-])OP(=O)([O-])[O-])[C@@H](O)[C@H]2O)c(=O)[nH]1; InChIKey XKMLYUALXHKNFT-UUOKFMHZSA-J

Synonyms: Guanosine 5'-triphosphate; guanosine 5'-triphosphate; guanosine 5'-triphosphate(4-); guanosine-triphosphate; guanylyl imidodiphosphate

KEGG C00044; MetaCyc GTP; ChEBI 37565; BiGG gtp

Formed in:
- ATP + GDP <=> ADP + GTP (rxn00237, EC 2.7.4.6)
- H2O + GppppG => GTP + 2 H+ + GMP (rxn00918, EC 3.6.1.17)
- PPi => GTP (rxn05846, EC 2.7.7.48, 2.7.7.6)
- NH3 + XTP => H2O + GTP + H+ (rxn08679)
- GTP [inside] <=> GTP [outside] (rxn08680)
- Formate + 7,8-Dihydroneopterin 3'-triphosphate => 2 H2O + GTP (rxn11232)
- H2O + Phosphate + AppppA => ADP + GTP + 3 H+ (rxn12854)
- GDP [outside] + GTP [inside] + H+ [inside] <=> GDP [inside] + GTP [outside] + H+ [outside] (rxn13307)
- H2O + Guanosine 5'-triphosphate,3'-diphosphate => PPi + GTP + H+ (rxn26396, EC 3.1.7.2)
- GTP [outside] + H+ [inside] <=> GTP [inside] + H+ [outside] (rxn29736)
- GTP [outside] + H+ [outside] <=> GTP [inside] + H+ [inside] (rxn29868)
- GppppG => GTP + GMP (rxn30588, EC 3.6.1.17-)
- dGTP => GTP (rxn30992)
- GDP + Succinyl-CoA => CoA + Succinate + GTP (rxn33855, EC 6.2.1.4)
- Formate + Dihydroneopterin phosphate => H2O + GTP (rxn33969, EC 3.5.4.16)
- ADP [inside] + GTP [outside] <=> ADP [outside] + GTP [inside] (rxn34161)
- H2O + dGTP + Ox-Thioredoxin <=> GTP + Red-Thioredoxin (rxn39246)
- GDP + H+ => Pyruvate + GTP (rxn40816, EC 2.7.1.40)
- GDP => GTP + dGMP (rxn41180, EC 2.7.4.M1)
- H2O + CO2 => GTP + Formate + H+ (rxn42885, EC 1.1.98.6)
- PPi + F390-G => GTP + coenzyme F420-2 (rxn47571)
- PPi + (R)-lipoyl-GMP => GTP + H+ + (R)-Lipoic acid (rxn52331)
- GDP => GTP (rxn53890)
- N(2)-(1-hydroxy-2-oxopropyl)-GTP => GTP + 2-Oxopropanal (rxn54247)
- N(2)-(1-hydroxy-2-oxoethyl)-GTP => GTP + Glyoxal (rxn54248)
- H2O + N(2)-(1-hydroxy-2-oxoethyl)-GTP => GTP + H+ + Glycolate (rxn54255)
- H2O + N(2)-(1-hydroxy-2-oxopropyl)-GTP => GTP + H+ + Lactate (rxn54256)
- PPi + 6-O-guanylylstreptomycin => GTP + Streptomycin (rxn56733)
Consumed in:
- 2 GTP + H+ <=> PPi + GppppG (rxn00009, EC 2.7.7.45)
- H2O + GTP => Phosphate + GDP + H+ (rxn00241, EC 3.6.1.15, 3.6.1.5)
- H2O + GTP => Formate + H+ + 7,8-Dihydroneopterin 3'-triphosphate (rxn00299, EC 3.5.4.16)
- 3 H2O + GTP => PPi + Formate + 2 H+ + 2,5-Diamino-6-(5'-phosphoribosylamino)-4-pyrimidineone (rxn00300, EC 3.5.4.25)
- H2O + GTP => PPi + H+ + GMP (rxn00301, EC 3.6.1.19, 3.6.1.8)
- H2O + GTP <=> Formamidopyrimidine nucleoside triphosphate (rxn00302, EC 3.5.4.16)
- ATP + GTP <=> AMP + Guanosine 5'-triphosphate,3'-diphosphate (rxn00303, EC 2.7.6.5)
- Pyruvate + GTP <=> GDP + Phosphoenolpyruvate + H+ (rxn00304, EC 2.7.1.40)
- Oxaloacetate + GTP <=> CO2 + GDP + Phosphoenolpyruvate (rxn00305, EC 4.1.1.32)
- CoA + Succinate + GTP <=> Phosphate + GDP + Succinyl-CoA (rxn00306, EC 6.2.1.4)
- GTP <=> PPi + cGMP (rxn00307, EC 4.6.1.1, 4.6.1.2)
- GTP + Cytidine <=> GDP + CMP + H+ (rxn00369, EC 2.7.1.-, 2.7.1.48)
- GTP + H+ + D-Mannose1-phosphate <=> PPi + GDP-mannose (rxn00641, EC 2.7.7.13)
- GTP + H+ + Glucose-1-phosphate <=> PPi + GDP-glucose (rxn00700, EC 2.7.7.34)
- GTP + Uridine <=> GDP + H+ + UMP (rxn00713, EC 2.7.1.48)
- GTP + L-Aspartate + IMP <=> Phosphate + GDP + 2 H+ + Adenylosuccinate (rxn00838, EC 6.3.4.4)
- GTP + 3-Phosphoglycerate <=> GDP + 1,3-Bisphospho-D-glycerate (rxn01105, EC 2.7.2.10)
- GTP + H+ + L-Fucose 1-phosphate <=> PPi + GDP-L-fucose (rxn01431, EC 2.7.7.30)
- CoA + GTP + Itaconate <=> Phosphate + GDP + Itaconyl-CoA (rxn01732, EC 6.2.1.4)
- GTP + H+ + alpha-D-Hexose 1-phosphate <=> PPi + GDPhexose (rxn02378, EC 2.7.7.28)
- GTP + 5-Hydroxylysine <=> GDP + 5-Phosphonooxy-L-lysine (rxn02422, EC 2.7.1.81)
- ATP + GTP + Cobinamide + alpha-Ribazole <=> ADP + PPi + 2 H+ + GMP + Vitamin B12 (rxn03386)
- GTP + H+ + Adenosyl cobinamide phosphate <=> PPi + Adenosylcobinamide-GDP (rxn03537, EC 2.7.7.62)
- GTP + Adenosyl cobinamide <=> GDP + H+ + Adenosyl cobinamide phosphate (rxn04413, EC 2.7.1.156)
- 3 H2O + GTP => 2 Phosphate + 2 H+ + 2-Amino-5-formylamino-6-(5-phosphoribosylamino)pyrimidin-4(3H)-one (rxn05058, EC 3.5.4.29)
- GTP + trdrd <=> H2O + dGTP + trdox (rxn05234, EC 1.17.4.2)
- 0.7706 ATP + 0.9496 GTP + 0.5853 CTP + 0.6331 UTP <=> 2.9386 PPi + mRNA (rxn05295)
- CoA + GTP + Acid <=> Phosphate + GDP + Acyl-CoA (rxn05834, EC 6.2.1.10)
- GTP + (5')ppPur-mRNA <=> PPi + G(5')pppR-RNA (rxn06499, EC 2.7.7.50)
- 2 GTP <=> 2 PPi + cdiGMP (rxn07846, EC 2.7.7.65)
- AMP + GTP <=> ADP + GDP (rxn08066)
- H2O + GTP <=> Guanosine + Triphosphate (rxn09016, EC 3.1.5.1)
- GTP + flavodoxin (reduced) <=> H2O + dGTP + flavodoxin (oxidized) (rxn09236)
- H2O + ATP + GTP + Sulfate <=> Phosphate + PPi + GDP + APS (rxn09240)
- GDP + GTP + H+ <=> Phosphate + GppppG (rxn09564)
- ADP + GTP + H+ <=> Phosphate + P1-(5'-adenosyl),P4-(5'-guanosyl) tetraphosphate (rxn09565)
- GTP + Mevalonic acid <=> GDP + H+ + 5-phosphomevalonate (rxn09615)
- NAD + GTP <=> NADP + GDP + H+ (rxn10056, EC 2.7.1.23)
- GTP + L-Lactate <=> GDP + H+ + 2-phospho-L-lactate (rxn10420)
- GTP + coenzyme ferredoxin 420-2 (oxidized) <=> PPi + coenzyme F390 (guanosine) (rxn10467)
- L-Glutamate + GTP + coenzyme ferredoxin 420-0 <=> Phosphate + GDP + H+ + coenzyme ferredoxin 420-1 (rxn10525)
- L-Glutamate + GTP + coenzyme ferredoxin 420-1 <=> Phosphate + GDP + H+ + coenzyme ferredoxin 420-2 (oxidized) (rxn10526)
- L-Glutamate + GTP + coenzyme ferredoxin 420-2 (oxidized) <=> Phosphate + GDP + H+ + coenzyme ferredoxin 420-3 (rxn10527)
- L-Glutamate + GTP + coenzyme ferredoxin 420-3 <=> Phosphate + GDP + H+ + coenzyme ferredoxin 420-4 (rxn10528)
- L-Glutamate + GTP + coenzyme ferredoxin 420-4 <=> Phosphate + GDP + H+ + coenzyme ferredoxin 420-5 (rxn10529)
- L-Glutamate + GTP + coenzyme ferredoxin 420-5 <=> Phosphate + GDP + H+ + coenzyme ferredoxin 420-6 (rxn10530)
- L-Glutamate + GTP + coenzyme ferredoxin 420-6 <=> Phosphate + GDP + H+ + coenzyme ferredoxin 420-7 (rxn10531)
- 2 H2O + GTP <=> Formate + H+ + triaminopyrimidine triphosphate (rxn10539)
- L-Glutamate + GTP + H4MPT <=> Phosphate + GDP + H+ + tetrahydrosarcinapterin (rxn10544)
- GTP + H+ + 2-phospho-L-lactate <=> PPi + lactyl-(2)-diphospho-(5')-guanosine (rxn10567)
- GTP + Toxopyrimidine <=> GDP + H+ + 4-Amino-5-phosphomethyl-2-methylpyrimidine (rxn10620)
- GTP + Adenosine <=> AMP + GDP + H+ (rxn10768)
- 2 H2O + GTP => 2 Phosphate + 2 H+ + GMP (rxn10791)
- H2O + ATP + GTP + Sulfate => Phosphate + PPi + GDP + APS (rxn11356)
- 0.62 ATP + 0.222 GTP + 0.299 CTP + 0.259 UTP <=> 0.4 ADP + 0.4 Phosphate + PPi + 0.319 mRNA (rxn12361)
- GTP + thioredoxin-dithiol <=> H2O + dGTP + trdox (rxn13136)
- 3 H2O + GTP => 3 Phosphate + 2 H+ + Guanosine (rxn13139)
- 19974 H2O + 19944 GTP + 1083 L-Alanyl-tRNA + 777 L-Leucyl-tRNA + 449 L-Arginyl-tRNA + 524 Gln-tRNA(Gln) + 934 Glycyl-tRNA(Gly) + 257 L-Methionyl-tRNA + 598 L-Seryl-tRNA(Ser) + 596 L-Valyl-tRNA(Val) + 436 L-Prolyl-tRNA(Pro) + 253 L-Tyrosyl-tRNA(Tyr) + 660 L-Aspartyl-tRNA(Asp) + 612 L-Glutamyl-tRNA-Glu + 177 L-Histidyl-tRNA(His) + 566 L-Threonyl-tRNA(Thr) + 107 L-Cysteinyl-tRNA(Cys) + 506 L-Isoleucyl-tRNA(Ile) + 507 Asn-tRNA(Asn) + 330 L-Phenylalanyl-tRNA(Phe) + 125 L-Tryptophanyl-tRNA(Trp) + 505 L-Lysine-tRNA (Lys) <=> 19944 Phosphate + 19944 GDP + 28346 H+ + 253 tRNA(Tyr) + 1083 tRNA(Ala) + 449 tRNA(Arg) + 507 tRNA(Asn) + 660 tRNA(Asp) + 107 tRNA(Cys) + 524 tRNA(Gln) + 612 tRNA-Glu + 934 tRNA(Gly) + 177 tRNA(His) + 506 tRNA(Ile) + 777 tRNA(Leu) + 505 tRNA(Lys) + 257 tRNA(Met) + 330 tRNA(Phe) + 436 tRNA(Pro) + 598 tRNA(Ser) + 566 tRNA(Thr) + 125 tRNA(Trp) + 596 tRNA(Val) + protein for shewanella MR-1 (aerobic growth) (rxn13742)
- 100 H2O + 127 ATP + 23 GTP + 23 CTP + 27 UTP <=> 100 ADP + 100 Phosphate + 100 PPi + 100 H+ + RNA, Shewanella oneidensis MR-1 (rxn13743)
- H2O + GTP <=> PPi + Precursor Z (rxn16231, EC 4.1.99.18)
- GTP + H+ + (2S)-2-Phospholactate <=> PPi + lactyl-(2)-diphospho-(5')-guanosine (rxn16234, EC 2.7.7.68)
- L-Glutamate + GTP + Coenzyme F420-0 <=> Phosphate + GDP + H+ + Coenzyme F420-1 (rxn16236, EC 6.3.2.31)
- L-Glutamate + GTP + Coenzyme F420-1 <=> Phosphate + GDP + H+ + Coenzyme F420 (rxn16237, EC 6.3.2.34)
- GTP + H+ + D-glycero-alpha-D-manno-Heptose 1-phosphate <=> PPi + GDP-D-glycero-alpha-D-manno-heptose (rxn16614, EC 2.7.7.71)
- GTP + H+ + L-Fucose 1-phosphate <=> PPi + GUANOSINE_DIPHOSPHATE_FUCOSE (rxn17707, EC 2.7.7.30)
- CoA + GTP + Carboxylates <=> Phosphate + GDP + H+ + ACYL-COA (rxn19036, EC 6.2.1.10)
- GTP + 5-HYDROXY-L-LYSINE <=> GDP + H+ + 5-Phosphonooxy-L-lysine (rxn19916, EC 2.7.1.81)
- GTP + CPD-8630 <=> PPi + H+ + CPD-8631 (rxn20213, EC 2.7.7.50)
- H2O + GTP => PPi + Formate + H+ + 7,8-dihydroneopterin 2',3'-cyclic phosphate (rxn20834, EC 3.5.4.39)
- GTP + Hydrogen oxide <=> 2 H+ + 8-oxo-GTP (rxn21790)
- GTP + L-Aspartate + [(1R,2R,3S,4S)-4-{5-cyano-4-oxo-3H-pyrrolo[2,3-d]pyrimidin-7-yl}-2,3-dihydroxycyclopentyl]methyl phosphate <=> Phosphate + GDP + H+ + 2-({5-cyano-7-[(1S,2S,3R,4R)-2,3-dihydroxy-4-[(phosphonatooxy)methyl]cyclopentyl]-3H,4H-pyrrolo[2,3-d]pyrimidin-4-yl}amino)butanedioate (rxn22470, EC 6.3.4.-)
- GTP + H+ + D-Glucosamine1-phosphate <=> PPi + GDP-D-glucosamine (rxn22641)
- ATP + GTP + H+ + p-his-tRNAS <=> PPi + AMP + pppGp-his-tRNAs (rxn22954, EC 2.7.7.79)
- GTP + App-his-tRNAs <=> AMP + H+ + pppGp-his-tRNAs (rxn22956, EC 2.7.7.79)
- GTP + L-Lactate <=> GDP + H+ + (2S)-2-phospholactate (rxn24595)
- GTP + H+ + (2S)-2-phospholactate <=> PPi + lactyl-(2)-diphospho-(5')-guanosine (rxn24596, EC 2.7.7.68)
- L-Glutamate + GTP + Coenzyme F420-0 <=> Phosphate + GDP + H+ + coenzyme gamma-F420-1 (rxn24597, EC 6.3.2.31)
- L-Glutamate + GTP + coenzyme gamma-F420-1 <=> Phosphate + GDP + H+ + coenzyme F420-2 (rxn24598, EC 6.3.2.34)
- GTP + H+ + Molybdoenzyme molybdenum cofactor <=> PPi + MGD (rxn26021, EC 2.7.7.77)
- GTP + 5Prime-OH-Terminated-RNAs + Cyclic-Phosphate-Terminated-RNAs <=> PPi + GMP + Ligated-RNAs (rxn26437)
- GTP + 2 H+ + Reduced-flavodoxins <=> H2O + dGTP + Oxidized-flavodoxins (rxn26474)
- 3 H2O + GTP <=> PPi + Formate + H+ + 2,5-Diamino-6-(5'-phosphoribosylamino)-4-pyrimidineone (rxn30315)
- GTP => Formate + 7,8-Dihydroneopterin 3'-triphosphate (rxn30690)
- GTP => PPi + Formate + 2,5-Diamino-6-(5'-phosphoribosylamino)-4-pyrimidineone (rxn30691)
- GTP <=> PPi + CPD-8111 (rxn30955)
- GTP => Phosphate + GDP (rxn30975)
- GTP <=> PPi + GTP_biomass (rxn31143)
- 0.246 ATP + 0.239 GTP + 0.259 CTP + 0.258 UTP + 0.254 dATP + 0.246 dGTP + 0.268 dCTP + 0.259 TTP <=> Nucleic_acids (rxn31599)
- GTP <=> PPi + C00044_biomass (rxn31637)
- GTP + 2 H+ + Reduced flavodoxin <=> H2O + dGTP + Oxidized flavodoxin (rxn32799)
- GTP + IMP + Aspartate <=> Phosphate + GDP + 2 H+ + Adenylosuccinate (rxn34059, EC 6.3.4.4)
- H2O [inside] + GTP [inside] + Fe+2 [outside] <=> Phosphate [inside] + GDP [inside] + H+ [inside] + Fe+2 [inside] (rxn34423)
- GTP + Deoxycytidine <=> GDP + H+ + dCMP (rxn36686, EC 2.7.1.74)
- GTP + phytolmonophosphate <=> GDP + Phytyl diphosphate (rxn37299, EC 2.7.4.-)
- GTP + Thiamin => GDP + TPP (rxn38700, EC 2.7.6.2)
- CoA + GTP + Carboxylic acid <=> Phosphate + GDP + H+ + Acyl-CoA (rxn39266)
- GTP + L-Hydroxylysine <=> GDP + H+ + 5-Phosphonooxy-L-lysine (rxn39395)
- ATP + GTP <=> 2 PPi + Cyclic GMP-AMP (rxn40256, EC 2.7.7.86)
- GTP + RNA 3'-terminal-phosphate <=> PPi + GMP + RNA terminal-2',3'-cyclic-phosphate (rxn40308, EC 6.5.1.5)
- GTP + CPD-8630 <=> PPi + H+ + G5-pppR-mRNAs (rxn40492, EC 2.7.7.50)
- GTP + Kanamycin A <=> GDP + H+ + kanamycin A 2''-phosphate (rxn40647, EC 2.7.1.190)
- ATP + GTP => PPi + pppGp(2'-5')A (rxn41069)
- GTP + netilmicin <=> GDP + H+ + netilmycin 2''-phosphate (rxn41126)
- GTP + Protein-Histidines <=> PPi + H+ + RNA-Ligase-L-histidine-guanylate (rxn41220)
- GTP + arbekacin <=> GDP + H+ + arbekacin 2''-phosphate (rxn41523)
- H2O + GTP + 5Prime-OH-Terminated-RNAs + Cyclic-Phosphate-Terminated-RNAs <=> PPi + H+ + GMP + RNA-Holder (rxn42616, EC 6.5.1.8)
- GTP + Gentamicin A <=> GDP + H+ + gentamicin A (2'')-phosphate (rxn42756)
- GTP + H+ + (1S,4R,5S,6R)-4,5,6-trihydroxy-3-(hydroxymethyl)cyclohex-2-en-1-yl phosphate <=> PPi + GDP-valienol (rxn42978, EC 2.7.7.91)
- GTP + H+ + 3-Prime-Phosphate-Terminated-RNAs <=> PPi + RNA-with-3-prime-pp-5-prime-G-cap (rxn43031)
- GTP + 3-Prime-Phosphate-Terminated-RNAs + 5Prime-OH-Terminated-RNAs <=> PPi + GMP + RNA-Holder (rxn43810)
- GTP + H+ + L-Fucose 1-phosphate <=> PPi + GDP-beta-L-fucose (rxn44015, EC 2.7.7.30)
- GTP + Gentamycins <=> GDP + H+ + Gentamicin-2-prime-prime-phosphate (rxn44137)
- GTP + Tobramycin <=> GDP + H+ + tobramycin 2''-phosphate (rxn44287)
- GTP + dibekacin <=> GDP + H+ + dibekacin 2''-phosphate (rxn44450)
- 2 GTP + 2 H+ + bis(molybdenum cofactor) <=> 2 PPi + Mo(Dtpp-mGDP)2 (rxn44539, EC 2.7.7.77)
- GTP + BCCP-monomers <=> PPi + H+ + DNA-Ligase-L-lysine-guanylate (rxn45236)
- GTP + 5-Dephospho-DNA + 3-Prime-Phosphate-Terminated-DNAs <=> PPi + GMP + DNA-N (rxn45256)
- H2O + GTP + Taurine + Acceptor + METHYLENE-THF-GLU-N + tRNA-uridines <=> Phosphate + GDP + 2 H+ + Donor-H2 + tRNA-containing-5-taurinomethyluridine + DIHYDROFOLATE-GLU-N (rxn45371)
- GTP + 2 Hydrogen oxide => H2O + H+ + 8-oxo-GTP (rxn45387)
- H2O + Glycine + GTP + Acceptor + METHYLENE-THF-GLU-N + tRNA-2-thiouridine34 <=> Phosphate + GDP + 2 H+ + Donor-H2 + tRNA-containing-5-CarbMeAminome-2-ThioU + DIHYDROFOLATE-GLU-N (rxn45404)
- S-Adenosyl-L-methionine + GTP + Donor-H2 <=> L-Methionine + H+ + 5'-Deoxyadenosine + Acceptor + (8S)-3',8-cyclo-7,8-dihydroguanosine 5'-triphosphate (rxn45425, EC 4.1.99.22)
- GTP + sisomicin <=> GDP + H+ + sisomicin 2''-phosphate (rxn45517)
- H2O + GTP + Pre-tRNA-3-prime-half-molecules + Pre-tRNA-5-prime-half-molecules <=> PPi + H+ + GMP + CPD0-2350 (rxn45940)
- GTP + Bekanamycin <=> GDP + H+ + kanamycin B 2''-phosphate (rxn46913)
- GTP + H+ + D-erythro-D-gluco-octose alpha-1-phosphate <=> PPi + GDP-D-alpha-D-octose (rxn46973)
- GTP + 3-Prime-Phosphate-Terminated-RNAs <=> PPi + GMP + Cyclic-Phosphate-Terminated-RNAs (rxn47140, EC 6.5.1.5)
- GTP + Amikacin <=> GDP + H+ + amikacin 2''-phosphate (rxn47245)
- GTP + dTMP <=> GDP + dTDP (rxn47401)
- H2O + Glycine + GTP + Acceptor + METHYLENE-THF-GLU-N + tRNA-uridine34 <=> Phosphate + GDP + 2 H+ + 5-carbo-me-ami-me-ur-34-tRNALeu + Donor-H2 + DIHYDROFOLATE-GLU-N (rxn47418)
- GTP + 3-Hydroxy-Terminated-DNAs + 5-Phospho-terminated-DNAs <=> PPi + GMP + DNA-N (rxn47612)
- H2O + NH3 + GTP + METHYLENE-THF-GLU-N + tRNA-2-thiouridine34 <=> Phosphate + GDP + 3 H+ + tRNA-Containing-5AminoMe-2-ThioUrdines + DIHYDROFOLATE-GLU-N (rxn48194)
- GTP + Protein-Histidines <=> PPi + H+ + RNA-3-prime-P-cyclase-L-lysine-guanylate (rxn48406)
- GTP + H+ + Glucose-1-phosphate <=> PPi + GDP-D-glucose (rxn48641)
- CoA + GTP + a carboxylate <=> Phosphate + GDP + H+ + an acyl-CoA (rxn48655)
- GTP + a 3'-end 3'-phospho-ribonucleotide-RNA <=> PPi + GMP + a 3'-end 2',3'-cyclophospho-ribonucleotide-RNA (rxn48872)
- GTP + L-Aspartate + IMP <=> Phosphate + GDP + 2 H+ + N(6)-(1,2-dicarboxyethyl)-AMP (rxn49011)
- GTP + L-lysyl-[protein] <=> PPi + H+ + N(epsilon)-GMP-L-lysyl-[protein] (rxn49315)
- 4 H2O + GTP => 2 Phosphate + Formate + 3 H+ + 2,5-Diamino-6-(5'-phosphoribosylamino)-4-pyrimidineone (rxn49565)
- ATP + GTP => PPi + pppGp(2'-5')A (rxn49568)
- GTP => PPi + cyclic pyranopterin phosphate (rxn49768)
- GTP + Phosphoenolpyruvate + H+ <=> PPi + enolpyruvoyl-2-diphospho-5'-guanosine (rxn49962)
- ATP + GTP <=> 2 PPi + 3',3'-cGAMP (rxn50413)
- S-Adenosyl-L-methionine + GTP + H+ <=> S-Adenosyl-homocysteine + 7-methyl-GTP (rxn52374)
- S-Adenosyl-L-methionine + GTP + H+ + Donor-H2 <=> L-Methionine + 5'-Deoxyadenosine + Sulfur-Acceptors + (8S)-3',8-cyclo-7,8-dihydroguanosine 5'-triphosphate (rxn52820)
- L-Glutamate + GTP + oxidized coenzyme F420-(gamma-L-Glu)(n) <=> Phosphate + GDP + H+ + oxidized coenzyme F420-(gamma-L-Glu)(n+1) (rxn53105)
- GTP + Formate + H+ => H2O + CO2 + dGTP (rxn53184)
- GTP + L-tyrosyl-[protein] <=> PPi + O-(5'-guanylyl)-L-tyrosyl-[protein] (rxn53678)
- GTP + a 5'-end adenosine-5'-diphospho-5'-ribonucleotide-tRNA(His) <=> AMP + H+ + a 5'-end triphospho-guanosine-ribonucleotide-tRNA(His) (rxn53723)
- H2O + ATP + GTP + a 5'-end ribonucleotide-tRNA(His) <=> 2 PPi + AMP + H+ + a 5'-end phospho-guanosine-ribonucleotide-tRNA(His) (rxn53724)
- GTP + H+ + a 5'-end diphospho-(purine-ribonucleoside) in mRNA <=> PPi + a 5'-end (5'-triphosphoguanosine)-(purine-ribonucleoside) in mRNA (rxn53731)
- GTP + 1,2-dihexadecanoyl-sn-glycero-3-phospho-(1D-myo-inositol-5-phosphate) <=> GDP + H+ + 1,2-dihexadecanoyl-sn-glycero-3-phospho-(1D-myo-inositol-4,5-bisphosphate) (rxn54000)
- 2 ATP + GTP <=> 3 PPi + cyclic AMP-AMP-GMP (rxn54881)
- GTP + H+ + a 5'-end diphospho-adenosine in mRNA <=> PPi + a 5'-end (5'-triphosphoguanosine)-adenosine in mRNA (rxn54940)
- GTP + H+ + a 5'-end diphospho-guanosine in mRNA <=> PPi + a 5'-end (5'-triphosphoguanosine)-guanosine in mRNA (rxn54942)
- GTP + Dephospho-CoA <=> CoA + GDP + H+ (rxn54998)
- GTP + H+ + Deoxyribonucleotide <=> GDP + 2'-Deoxyribonucleoside diphosphate (rxn55199)
- GTP + dGMP <=> GDP + dGDP (rxn55202)
- GTP + H+ + 3-Phosphoglycerate <=> PPi + 3-[(R)-glyceryl]-diphospho-5'-guanosine (rxn55466)
- GTP + Geranylgeraniol <=> GDP + H+ + (2E,6E,10E)-geranylgeranyl monophosphate (rxn55468)
- GTP + L-seryl-[protein] <=> GDP + H+ + O-phospho-L-seryl-[protein] (rxn55585)
- GTP + H+ + a 5'-end diphospho-ribonucleoside in mRNA <=> PPi + a 5'-end (5'-triphosphoguanosine)-(ribonucleoside) in mRNA (rxn56218)
- GTP + a 3'-end 3'-phospho-ribonucleotide-RNA + a 5'-end dephospho-ribonucleoside-RNA <=> PPi + GMP + a ribonucleotidyl-ribonucleotide-RNA (rxn56458)
- H2O + GTP + a 3'-end 2',3'-cyclophospho-ribonucleotide-RNA + a 5'-end dephospho-ribonucleoside-RNA <=> PPi + H+ + GMP + a ribonucleotidyl-ribonucleotide-RNA (rxn56459)
- GTP + L-histidyl-[RNA ligase] <=> PPi + N(pros)-(5'-guanosyl-phosphono)-L-histidyl-[RNA ligase] (rxn56460)
- ATP + GTP <=> 2 PPi + 3',2'-cGAMP (rxn56511)
- ATP + GTP => PPi + pppA(2'-5')pG (rxn56512)
- L-Glutamate + GTP + coenzyme F420-2 <=> Phosphate + GDP + H+ + Coenzyme F420-3 (rxn57147)
- GTP + a diphospho-5'-ribonucleotide-[mRNA] <=> PPi + G5-pppR-mRNAs (rxn57299)
- H2O + GTP + Ni2+ + a HypB hydrogenase accessory protein <=> Phosphate + GDP + H+ (rxn57587)
- H2O + ATP + GTP + p-his-tRNAS <=> 2 PPi + AMP + H+ + 5'-phospho-guanosine-ribonucleotide-[tRNAHis] (rxn58285)
- L-Glutamate + GTP + oxidized coenzyme F420-6 <=> Phosphate + GDP + H+ + oxidized coenzyme F420-7 (rxn58661)
- 2 GTP + 3 H+ + Molybdopterin + Molybdoenzyme molybdenum cofactor <=> H2O + 2 PPi + Mo(Dtpp-mGDP)2 (rxn58860)
- 2 H2O + GTP + DNA-With-Recognition-Site <=> Phosphate + GDP + Cleaved-DNA (rxn58933)
- L-Glutamate + GTP + Coenzyme F420-3 <=> Phosphate + GDP + H+ + oxidized coenzyme F420-4 (rxn59003)
- L-Glutamate + GTP + oxidized coenzyme F420-7 <=> Phosphate + GDP + H+ + oxidized coenzyme F420-8 (rxn59797)
- L-Glutamate + GTP + oxidized coenzyme F420-4 <=> Phosphate + GDP + H+ + oxidized coenzyme F420-5 (rxn59943)
- 2 GTP + 2 H+ + bis(tungstenpterin) cofactor <=> 2 PPi + W-bis(pyranopterin guanosine dinucleotide) (rxn60246)
- L-Glutamate + GTP + oxidized coenzyme F420-5 <=> Phosphate + GDP + H+ + oxidized coenzyme F420-6 (rxn60717)